vanoxerine
organism not stated, Comparative Toxicogenomics Database, MeSH C043425

Vanoxerine results in decreased activity of protein:
- DAT (PMID 17136323)
- SLC6A3 (PMID 11312315)

Interactions in context:
- vanoxerine binds to and results in decreased activity of SLC6A3 protein (PMID 27026709)
